Ortholog: L-cystine beta-lyase
KEGG ortholog K21623
Symbol: CORI3
EC: 4.4.1.35

Reactions catalysed
* L-Cystine + H2O <=> Pyruvate + Ammonia + Thiocysteine (R02408)

Pathways
* Cysteine and methionine metabolism (map00270)
* Metabolic pathways (map01100)

Functional classification
* Enzymes > 4. Lyases > 4.4  Carbon-sulfur lyases > 4.4.1  Carbon-sulfur lyases (only sub-subclass identified to date) > 4.4.1.35  L-cystine beta-lyase

Genes in model organisms
* Arabidopsis thaliana (thale cress): CORI3

References
* Jones PR et al. A new member of plant CS-lyases. A cystine lyase from Arabidopsis thaliana. J Biol Chem 278:10291-6 (2003) doi:10.1074/jbc.M212207200
